Possible Homo sapiens genes, matched automatically to the figure's text: WNT2, WNT11, WNT16, WNT3, WNT1, WNT9B, WNT4, WNT9A, WNT8B, WNT10B, WNT5A, WNT8A, WNT6, WNT2B, WNT10A, WNT3A, WNT7B, WNT5B, DPAGT1, WNT7A

Caption: Schematic illustration of how DPAGT1 coordinates Wnt signaling with E-cadherin adhesion. In response to Wnt activation, β-catenin is stabilized and translocates to the nucleus where it binds to Tcf at the DPAGT1 promoter and activates DPAGT1 expression. Increased expression of DPAGT1 promotes N-glycosylation of Wnt ligands and Wnt activity, which further up-regulates DPAGT1 expression. A Wnt-dependent increase in DPAGT1 expression leads to an increased N-glycosylation of E-cadherin (E-cad) with complex N-glycans, which interferes with intercellular adhesion.
Paper: N-Glycosylation Gene DPAGT1 Is a Target of the Wnt/β-Catenin Signaling Pathway. Pritam K. Sengupta, et al. J Biol Chem. 2010 Oct 8;285(41):31164-31173. PMC2951190, F7
Pathway figure: How DPAGT1 coordinates Wnt signaling with E-cadherin adhesion
